Automatic matches of the figure's words to Homo sapiens gene names (unchecked): CORD1, GYPE, EEF1A2, MSN, GPI, GNPDA1

Caption: The disruption in the functional circuit in Parkinson’s disease. In PD, loss of the dopaminergic neurons of the substantia nigra pars compacta (SNc) leads to increased output by the indirect pathway and less motor output. The loss of dopaminergic neurons also impacts the direct pathway, increasing the circuit’s inhibition on the thalamus (VA/VL). Green arrows signify glutamatergic excitatory neurons and red arrows signify GABA expressing inhibitory neurons. enk, enkephalin; SP, Substance P; GPe, globus pallidus, external segment; GPi, globus pallidus, internal segment; SNc, substantia nigra pars compacta; SNr, substantia nigra pars reticulata; STN, subthalamic nucleus; VA/VL, ventral anterior/ventral lateral nucleus of the thalamus; D1r, D1 dopaminergic Gs coupled receptor; D2r dopaminergic Gi coupled receptor. Adapted from ().
Paper: Enriched Environment and Exercise Enhance Stem Cell Therapy for Stroke, Parkinson’s Disease, and Huntington’s Disease. Reed Berlet, et al. Front Cell Dev Biol. 2022;10:798826. PMC8927702, F1
Pathway figure: Enriched Environment and Exercise Enhance Stem Cell Therapy for Stroke, Parkinson’s Disease, and Huntington’s Disease
